Organism: Dinoroseobacter shibae (strain DSM 16493 / NCIMB 14021 / DFL 12)

Sub-pathway: carbamoyl phosphate from L-arginine
Step 1 of 2: Arginine deiminase, gene arcA (Dshi_0432), UniProt A8LN36, EC 3.5.3.6
  L-arginine + H2O = L-citrulline + NH4(+) [RHEA:19597]
  Location: Cytoplasm
  Evidence for the pathway: by sequence model

Pathway: L-arginine degradation via ADI pathway (amino-acid degradation) in Dinoroseobacter shibae (strain DSM 16493 / NCIMB 14021 / DFL 12).
